Lenvatinib Drug Metabolism (SMP0130768)

Organism: Homo sapiens
Category: Metabolite Pathway / Metabolic

Proteins
Solute carrier organic anion transporter family member 1B1 (SLCO1B1, Q9Y6L6)

Compounds and other labels in the diagram
Liver

Description
Lenvatinib is a drug that is not metabolized by the human body as determined by current research and biotransformer analysis. Lenvatinib passes through the liver and is then excreted from the body mainly through the kidney.

References
PMID 29126136, PMID 10358072, PMID 10601278, PMID 10644574